# Proximal renal tubular acidosis
KEGG disease H00429
Also called: Renal tubular acidosis type 2
Category: Urinary system disease

Renal tubular acidosis (RTA) is characterized by metabolic acidosis, a severe disturbance of extracellular pH homeostasis, due to renal impaired acid excretion. Proximal RTA (type 2) is caused by an impairment of bicarbonate reabsorption in the proximal tubules, resulting in low renal bicarbonate threshold. Mutations in the gene SLC4A4, encoding Na+-HCO3- cotransporter (NBC-1), have been found in proximal RTA.

Genes
SLC4A4 (solute carrier family 4 member 4)

Pathways
Proximal tubule bicarbonate reclamation (hsa04964)

Drugs
Sodium bicarbonate

Parent group
Renal tubular acidosis

Subgroups
Proximal renal tubular acidosis-ocular anomaly syndrome (PRTAO)

Classification
Human diseases in ICD-11 classification > 16 Diseases of the genitourinary system > Diseases of the urinary system > GB90  Certain specified disorders of kidney or ureter

Cross-references
ICD-11: GB90.44
MeSH: D000141 C567038
OMIM: 604278

References
Rodriguez-Soriano J. New insights into the pathogenesis of renal tubular acidosis--from functional to molecular studies. Pediatr Nephrol 14:1121-36 (2000) doi:10.1007/s004670000407
Fry AC and Karet FE. Inherited renal acidoses. Physiology (Bethesda) 22:202-11 (2007) doi:10.1152/physiol.00044.2006
Rodriguez Soriano J. Renal tubular acidosis: the clinical entity. J Am Soc Nephrol 13:2160-70 (2002) PMID:12138150 [SLC4A4]
Igarashi T et al. Mutations in SLC4A4 cause permanent isolated proximal renal tubular acidosis with ocular abnormalities. Nat Genet 23:264-6 (1999) PMID:10545938 [SLC4A4]
